Genomic analysis of novel Yarrowia-like yeast symbionts associated with the carrion-feeding burying beetle Nicrophorus vespilloides
Genomic analysis of novel Yarrowia-like yeast symbionts associated with the carrion-feeding burying beetle Nicrophorus vespilloides. Karina Brinkrolf, et al. BMC Genomics. 2021;22:323. PMC8091737, F7

Metabolic pathways of putrescine degradation and uric acid recycling in strains C11 and B02. Green boxes represent EC numbers of enzymes annotated for strains C11, B02 and Y. lipolytica. White boxes represent EC numbers of enzymes that are not annotated. EC 6.3.4.5* is annotated for strains C11 and B02 but is not present in Y. lipolytica. This figure was constructed using information provided by KEGG pathway maps 00220, 00230, 00330 and 00410 []
